Relations of Homo sapiens TANC1 in Comparative Toxicogenomics Database, through Pathway Commons
Gene-to-gene relations here were derived automatically, often by joining two papers through a shared chemical. They need not mean that one gene acts on the other.

TANC1 has its expression controlled by NOG [PMID 27188386].
TANC1 is affected by (-)-epigallocatechin 3-gallate [PMID 22079256]; 2,3,7,8-tetrachlorodibenzodioxine [PMID 20106945, 21632981]; Arsenic Trioxide [PMID 30093655]; Copper [PMID 24690739]; FR900359 [PMID 37730182]; S-(1,2-dichlorovinyl)-L-cysteine [PMID 35811015]; aflatoxin B1 [PMID 27153756]; all-trans-retinoic acid [PMID 21934132, 23724009, 30093655]; benzo[a]pyrene [PMID 19770486, 20106945, 21632981, 26238291, 27901495]; benzo[a]pyrene diol epoxide I [PMID 19150397]; bisphenol A [PMID 25181051, 29275510]; bisphenol F [PMID 31601247]; caffeine [PMID 35688186]; calcitriol [PMID 21592394]; carbamazepine [PMID 25979313]; cisplatin [PMID 19561079]; coumarin [PMID 35688186]; disulfiram [PMID 24690739]; dorsomorphin [PMID 27188386]; entinostat [PMID 27188386]; ethyl methanesulfonate [PMID 23649840]; formaldehyde [PMID 20655997, 23649840]; fulvestrant [PMID 31601247]; lipopolysaccharide [PMID 35811015]; mercury dibromide [PMID 26272509, 27188386].
TANC1 is affected by methyl methanesulfonate [PMID 23649840]; nickel atom [PMID 24768652, 25583101]; panobinostat [PMID 26272509, 27188386]; paracetamol [PMID 22230336]; phenylmercury acetate [PMID 26272509, 27188386]; potassium chromate [PMID 22079256]; temozolomide [PMID 31758290]; testosterone [PMID 21592394]; trichostatin A [PMID 24935251]; tris(2-butoxyethyl) phosphate [PMID 29024780]; urethane [PMID 28818685]; valproic acid [PMID 23179753, 24383497, 24935251, 25979313, 26272509, 27188386].